Pathway figure: Different Placebos, Different Mechanisms, Different Outcomes: Lessons for Clinical Trials
Paper: Different Placebos, Different Mechanisms, Different Outcomes: Lessons for Clinical Trials. Fabrizio Benedetti, et al. PLoS One. 2015;10(11):e0140967. PMC4633056, F8
Text mining of the figure suggests these Mus musculus genes: Cs, us, ur

Caption: The repeated association between a conditioned stimulus (CS) and an unconditioned stimulus (US) leads to a conditioned response (CR), in which the CS alone (the placebo) is capable of inducing the same unconditioned response (UR) of the US. In the case of oxygen treatment, the CS (the ritual of the oxygen mask) induces a CR characterized by a decrease in Vmin and pH. In the case of aspirin treatment, the CS (the ritual of the pill) induces a CR characterized by a decrease in prostaglandins (PG) and thromboxane (TX). The present study suggests that PGE2 might be the final common pathway of the analgesic effect. In fact, both placebos decrease PGE2.
